HOXC5 (homeobox C5)
Homo sapiens, CollecTRI2

Regulator class: DNA-binding transcription factor
Content: signed links from curated resources and from text mining of abstracts (ExTRI2); counts in brackets are statements of an increase or a decrease

Repressed targets (1):
- SHH (sonic hedgehog signaling molecule): ExTRI2; PMID 24218595

Targets with no sign in the literature, given a positive sign by the database's default rules (1):
- MIR615 (microRNA 615): ExTRI2; PMID 26451238
